Possible Homo sapiens genes, matched automatically to the figure's text: AIMP2, CHUK, IKBKB, IKBKG, IKBKE, TBK1, NFKB1, IL1B, MAP3K7, NR2C2, MAP3K8, MAP2K1, MAPK3, MAPK1, MAP2K3, MAPK11, MAPK12, MAPK13, MAPK14, MAPK8, MAPK9, MAPK10, CRK, GRAP2, AHSA1, POLDIP2

Caption: Schematic model of IL-1β-stimulated signaling pathways of NF-κB p65, ERK1/2, and p38 MAPK, and inhibitory effects of daidzein on NF-κB/ERK1/2 signaling in synovial cells. TAK1 is activated by a stimulation with IL-1β, and activated TAK1 phosphorylates the IKK. Activated IKK phosphorylates IκB in the complex with NF-κB, and phosphorylated IκB is degraded by the ubiquitin-proteasome system, which allows the release and nuclear translocation of NF-κB, leading to the transcription of inflammatory cytokine genes. Moreover, activated IKK activates Tpl2, which, in turn, activates MKK1/2, leading to the activation of ERK1/2. Alternatively, TAK1 activates the p38 MAPK pathway via the activation of MKK3 and MKK6. p38 MAPK may also be activated by TAK1 via the IKK/Tpl2 pathway (dotted line). Since daidzein inhibited the phosphorylation of NF-κB p65 and ERK1/2, but not p38MAPK in IL-1β-stimulated MH7A cells, it appears to inhibit the TAK1/IKK-mediated activation of NF-κB p65 and ERK1/2, but not the TAK1/MKK3/MKK6-mediated activation of p38 MAPK. IKK, IκB kinase; IκB, inhibitor of κB. NF-κB, nuclear factor-κB; ERK, extracellular signal regulated kinases; p38 MAPK, p38 mitogen-activated protein kinase; TAK1, transforming growth factor-β-activated kinase 1; MAPKKK, MAP kinase kinase kinase; IκB, inhibitor of κB; IKK, IκB kinase; Tpl2, tumor progression locus 2; MKK and MAPKK, mitogen-activated protein kinase kinase.
Paper: Effects of isoflavone derivatives on the production of inflammatory cytokines by synovial cells. Nuerbiyemu Mijiti, et al. Exp Ther Med. 2021 Nov;22(5):1300. PMC8461622, F5
Pathway figure: Isoflavone derivatives on the production of inflammatory cytokines by synovial cells
